# cytochrome c oxidase subunit 3
KEGG ortholog K02262
Symbol: COX3

Pathways
Oxidative phosphorylation (map00190)
Metabolic pathways (map01100)
Cardiac muscle contraction (map04260)
Thermogenesis (map04714)
Non-alcoholic fatty liver disease (map04932)
Alzheimer disease (map05010)
Parkinson disease (map05012)
Amyotrophic lateral sclerosis (map05014)
Huntington disease (map05016)
Prion disease (map05020)
Pathways of neurodegeneration - multiple diseases (map05022)
Chemical carcinogenesis - reactive oxygen species (map05208)
Diabetic cardiomyopathy (map05415)

Modules
Cytochrome c oxidase (M00154)

Diseases
Leber hereditary optic atrophy (H00068)
Kearns-Sayre syndrome (H01355)
Cytochrome c oxidase (COX) deficiency (H01368)

Functional classification
KEGG Orthology (KO) > Brite Hierarchies > Protein families: genetic information processing > Mitochondrial biogenesis
Mitochondrial biogenesis > Mitochondrial DNA transcription, translation, and replication factors > Mitochondrial DNA-encoded proteins > Cytochrome c oxidase

Genes in model organisms
Homo sapiens (human): MT-CO3
Mus musculus (house mouse): mt-Co3
Drosophila melanogaster (fruit fly): COX3
Caenorhabditis elegans (nematode): COX3
Saccharomyces cerevisiae (budding yeast): COX3
Arabidopsis thaliana (thale cress): AT2G07687, cox3
Rattus norvegicus (rat): mt-Co3
Danio rerio (zebrafish): mt-co3
Schizosaccharomyces pombe (fission yeast): cox3
Oryza sativa japonica (Japanese rice): cox3

Cross-references
COG: COG1845
TC: 3.D.4.11 3.D.4.7 3.D.4.8

References
Johns DR and Neufeld MJ. Cytochrome c oxidase mutations in Leber hereditary optic neuropathy. Biochem Biophys Res Commun 196:810-5 (1993) PMID:8240356
